TMEM273 (Homo sapiens): relations recorded in Comparative Toxicogenomics Database

TMEM273 is affected by Arsenic [PMID 25304211]; S-(1,2-dichlorovinyl)-L-cysteine [PMID 35811015]; benzo[a]pyrene [PMID 27901495]; clothianidin [PMID 31626844]; doxorubicin [PMID 29803840]; lipopolysaccharide [PMID 35811015].